Automatic matches of the figure's words to Homo sapiens gene names (unchecked): PPARA, PPARD, PPARG, APRT, MFAP1, PRKAA1, PRKAA2, PRKAB1, PRKAB2, PRKAG1, PRKAG2, PRKAG3, MTOR, VEGFA, VEGFB, VEGFC, VEGFD, PGF

Caption: Antitumor mechanism of Thiazolidinediones (TZDs). These drugs inhibit the proliferation of tumor cells either through peroxisome-proliferator-activated receptor gamma (PPARγ)-dependent or PPARγ-independent mechanisms. In PPARγ-dependent mechanism, the activation of PPARγ receptor by these drugs switch on the transcription of various target genes which in turn help in suppressing the growth of tumor. In PPARγ- independent mechanisms TZDs blocks the mTOR pathway by activation of AMPK), inhibits the expression of prostaglandin E2 (PGE2) receptor and vascular endothelial growth factor (VEGF) genes as well as induction of cyclins degradation. AMP adenosine monophosphate
Paper: Cancer and diabetes: the interlinking metabolic pathways and repurposing actions of antidiabetic drugs. Ahmed Olatunde, et al. Cancer Cell Int. 2021;21:499. PMC8447515, F9
Pathway figure: Cancer and diabetes: the interlinking metabolic pathways and repurposing actions of antidiabetic drugs
